Curated chemical-gene interactions, Comparative Toxicogenomics Database
Organism: Electrophorus electricus

Interactions in context:
- the compound binds to and results in decreased activity of ACHE protein (PMID 27551891)
- pralidoxime inhibits the reaction [the compound binds to and results in decreased activity of ACHE protein] (PMID 27551891)

Effects on cell and tissue processes:
- the compound results in increased peptidyl-serine modification (PMID 27551891)
- pralidoxime inhibits the reaction [the compound results in increased peptidyl-serine modification] (PMID 27551891)

Compound: Cholinesterase Inhibitors (MeSH D002800)
